Relations of Homo sapiens RPL17P18 in Comparative Toxicogenomics Database, through Pathway Commons

RPL17P18 is affected by chloropicrin [PMID 26352163].